A glycan

## Properties
  Mass: 746.6
  Composition: (Gal)1 (Glc)1 (Man)2 (P)1

This glycan is (Gal)1 (Glc)1 (Man)2 (P)1.
KEGG glycan G03155

## Cross-references
  CCSD
  GlyTouCan: G13920XQ
  JCGGDB: JCGG-STR024973
